20-Methyl-21,22-didehydro-20,21-dihydrobotryococcene
KEGG compound C20434
Also called: Isoshowacene

## Properties
  Formula: C31H52
  Exact mass: 424.4069
  Mol weight: 424.74

## Reactions
  S-Adenosyl-L-methionine + C30 Botryococcene <=> S-Adenosyl-L-homocysteine + 20-Methyl-21,22-didehydro-20,21-dihydrobotryococcene (R10197, EC 2.1.1.263)
  S-Adenosyl-L-methionine + 20-Methyl-21,22-didehydro-20,21-dihydrobotryococcene <=> S-Adenosyl-L-homocysteine + 3,20-Dimethyl-1,2,21,22-tetradehydro-2,3,20,21-tetrahydrobotryococcene (R10198, EC 2.1.1.263)

## Classification
  Lipids > PR  Prenol lipids > PR01 Isoprenoids > PR0106 C30 isoprenoids (triterpenes) > PR010603 Botryococcene triterpenoids

## Cross-references
  PubChem: 163312171
